Pathway figure: Confusion-2: glycolytic reactions have been analyzed separate from each other
Paper: Comments on Point:Counterpoint: Muscle lactate and H+ production do/do not have a 1:1 association in skeletal muscle. J Appl Physiol (1985). 2011 May;110(5):1493-1496. PMC5395467, Fig. 2
Automatic matches of the figure's words to Homo sapiens gene names (unchecked): LDHB, LDHA, LDHC, GAPDH

Caption: Confusion-2: glycolytic reactions have been analyzed separate from each other. Although most glycolytic reactions are associated with production or consumption of H+ they are connected in a metabolic pathway without major net changes in glycolytic intermediates (). Robergs () concludes that the LDH reaction can buffer H+. By examining the LDH reaction, isolated from the remaining glycolytic reactions, one could falsely come to this conclusion. However, oxidation of NADH in the LDH reaction equals glycolytic NADH production by glyceraldehyde-phosphate dehydrogenase (GAPDH). The conversion of pyruvate to lactate has therefore no influence on cellular acid-base balance (see ).
